Antibiotic biosynthesis in Pseudomonas syringae pv. syringae

Class: Antibiotic biosynthesis

Member: 2-ketoarginine methyltransferase, gene mrsA, UniProt D5FKJ3, EC 2.1.1.243
  5-guanidino-2-oxopentanoate + S-adenosyl-L-methionine => (3R)-5-guanidino-3-methyl-2-oxopentanoate + S-adenosyl-L-homocysteine + H(+) [RHEA:32663] PMID:20190091
  Function: S-adenosyl-L-methionine-dependent methyltransferase involved in the formation of the rare amino acid 3-methylarginine (MeArg), which is used as a potent antibiotic against the closely related soybean pathogen P.syringae pv. glycinea (PubMed:20190091). Transfers the methyl group from S-adenosyl-L-methionine into 5-guanidino-2-oxopentanoate acid to yield 5-guanidino-3-methyl-2-oxopentanoate, a precursor of MeArg (PubMed:20190091).
  Evidence for the pathway: experimental (PMID:20190091)
Member: L-aspartate:5-guanidino-3-methyl-2-oxopentanoate transaminase, gene mrsB, UniProt D5FKJ2, EC 2.6.1.126
  (3R)-5-guanidino-3-methyl-2-oxopentanoate + L-aspartate => (3R)-3-methyl-L-arginine + oxaloacetate [RHEA:78823] PMID:20190091
  Cofactors: pyridoxal 5'-phosphate
  Function: Aminotransferase involved in the formation of the rare amino acid 3-methylarginine (MeArg), which is used as a potent antibiotic against the closely related soybean pathogen P.syringae pv. glycinea (PubMed:20190091). Probably catalyzes transamination from the donor L-aspartate to 5-guanidino-3-methyl-2-oxopentanoic acid, generating 3-methylarginine (Probable).
  Evidence for the pathway: curator inference (PMID:20190091)
